Ortholog: APOBEC1 complementation factor
KEGG ortholog K24978
Symbol: A1CF

## Functional classification
* KEGG Orthology (KO) > Brite Hierarchies > Protein families: genetic information processing > Messenger RNA biogenesis
* Messenger RNA biogenesis > Eukaryotic type > mRNA surveillance and transport factors > Transport factors > APOBEC1-ACF complex

## Genes in model organisms
* Homo sapiens (human): A1CF
* Mus musculus (house mouse): A1cf
* Rattus norvegicus (rat): A1cf
* Danio rerio (zebrafish): a1cf

## References
* Lellek H et al. Purification and molecular cloning of a novel essential component of the apolipoprotein B mRNA editing enzyme-complex. J Biol Chem 275:19848-56 (2000) PMID:10781591
